Curated chemical-gene interactions, Comparative Toxicogenomics Database
Organism: Homo sapiens

Interactions in context:
- chrysoeriol inhibits the reaction [[NQO2 protein results in increased oxidation of the compound] which results in increased reduction of Ubiquinone Q2] (PMID 20399199)
- chrysoeriol inhibits the reaction [[NQO2 protein results in increased oxidation of the compound] which results in increased reduction of Vitamin K 3] (PMID 20399199)
- Melatonin inhibits the reaction [[NQO2 protein results in increased oxidation of the compound] which results in increased reduction of Ubiquinone Q2] (PMID 20399199)
- Melatonin inhibits the reaction [[NQO2 protein results in increased oxidation of the compound] which results in increased reduction of Vitamin K 3] (PMID 20399199)
- N-(2-(2-methoxy-6H-dipyrido(2,3-a-3,2-e)pyrrolizin-11-yl)ethyl)-2-furamide inhibits the reaction [[NQO2 protein results in increased oxidation of the compound] which results in increased reduction of Ubiquinone Q2] (PMID 20399199)
- N-(2-(2-methoxy-6H-dipyrido(2,3-a-3,2-e)pyrrolizin-11-yl)ethyl)-2-furamide inhibits the reaction [[NQO2 protein results in increased oxidation of the compound] which results in increased reduction of Vitamin K 3] (PMID 20399199)
- NQO2 protein results in increased oxidation of the compound (PMID 20399199)
- [NQO2 protein results in increased oxidation of the compound] which results in increased reduction of 2,6-Dichloroindophenol (PMID 20399199)
- [NQO2 protein results in increased oxidation of the compound] which results in increased reduction of Ubiquinone Q1 (PMID 20399199)
- [NQO2 protein results in increased oxidation of the compound] which results in increased reduction of Ubiquinone Q2 (PMID 20399199)
- [NQO2 protein results in increased oxidation of the compound] which results in increased reduction of Vitamin K 3 (PMID 20399199)
- Resveratrol inhibits the reaction [[NQO2 protein results in increased oxidation of the compound] which results in increased reduction of Ubiquinone Q2] (PMID 20399199)
- Resveratrol inhibits the reaction [[NQO2 protein results in increased oxidation of the compound] which results in increased reduction of Vitamin K 3] (PMID 20399199)

Compound: 1-benzyl-1,4-dihydronicotinamide (MeSH C445701)
